TAOK2 (TAO kinase 2)
Signalling relations curated in SPIKE. Organism: Homo sapiens.

- Member of: TAO (family)
- Interacts with: GRB2 (Y2H) [PMID 17145710]